Organism: Homo sapiens

Regulation collected from pathway and interaction resources:
1. E2F4 (Transcription factor E2F4) regulates transcription of [this gene product] [HTRIdb; PMID 17531812]

Intercellular roles and location: cell surface, plasma membrane, receptor, transmembrane

Target: OR4F4
Identifier: Q96R69
Protein name: Olfactory receptor 4F4